LRRC45 (Homo sapiens): relations recorded in Comparative Toxicogenomics Database

LRRC45 is affected by (+)-catechin [PMID 24763279]; 2-methylcholine [PMID 21179406]; Aflatoxin B2 alpha [PMID 30157460]; Copper [PMID 20971185]; FR900359 [PMID 37730182]; N(alpha)-methyl-L-tryptophan [PMID 31054353]; S-(1,2-dichlorovinyl)-L-cysteine [PMID 35811015]; acrylamide [PMID 32763439]; atrazine [PMID 22378314]; benzo[a]pyrene [PMID 27901495]; bisphenol A [PMID 30903817]; caffeine [PMID 35688186]; calcitriol [PMID 21592394]; cannabidiol [PMID 33244087]; cisplatin [PMID 27392435]; copper(II) sulfate [PMID 19549813]; cyclosporin A [PMID 20106945, 25562108]; dioxygen [PMID 26516004]; disodium selenite [PMID 18175754]; lipopolysaccharide [PMID 35811015]; paracetamol [PMID 29067470, 33387578]; sodium arsenite [PMID 34032870]; sulforaphane [PMID 31838189]; testosterone [PMID 21592394]; urethane [PMID 28818685].
LRRC45 is affected by valproic acid [PMID 29154799].